OXER1 (Homo sapiens): relations recorded in Comparative Toxicogenomics Database
Gene-to-gene relations here were derived automatically, often by joining two papers through a shared chemical. They need not mean that one gene acts on the other.

OXER1 has its expression controlled by TP53 [PMID 19946333].
OXER1 is affected by 2,3,7,8-tetrachlorodibenzodioxine [PMID 22574217]; O-methyleugenol [PMID 32234424]; aristolochic acid A [PMID 33212167]; benzo[a]pyrene [PMID 27901495, 32234424]; clothianidin [PMID 29044138]; cyclosporin A [PMID 27989131]; disodium selenite [PMID 18175754]; fonofos [PMID 22847954]; iron dichloride [PMID 35984750]; parathion [PMID 22847954]; perfluorononanoic acid [PMID 32588087]; terbufos [PMID 22847954]; valproic acid [PMID 29154799].